lupeol synthase 5
KEGG ortholog K16208
Symbol: LUP5
EC: 5.4.99.-

[Functional classification]
  KEGG Orthology (KO) > Not Included in Pathway or Brite > Unclassified: metabolism > Enzymes with EC numbers

[Genes in model organisms]
  Arabidopsis thaliana (thale cress): LUP5

[References]
  Morlacchi P et al. Product profile of PEN3: the last unexamined oxidosqualene cyclase in Arabidopsis thaliana. Org Lett 11:2627-30 (2009) PMID:19445469
